Pathway figure: Physiological and Dual Transcriptional Analysis of Microalga Graesiella emersonii–Amoeboaphelidium protococcarum Pathosystem Uncovers Conserved Defense Response and Robust Pathogenicity
Paper: Physiological and Dual Transcriptional Analysis of Microalga Graesiella emersonii–Amoeboaphelidium protococcarum Pathosystem Uncovers Conserved Defense Response and Robust Pathogenicity. Yi Ding, et al. Int J Mol Sci. 2021 Dec;22(23):12847. PMC8657485, F6
Candidate Homo sapiens genes, from OCR of the figure and alias matching: NECTIN1, NR1I2, ATP6AP2, SERPINB6, CAT, CRAT, GLYAT, HSPA1A, HSPA4, HSP90AA1, HSP90B1, TRAP1, HSP90AB1, SNAR-E, MAPK1, MAPK3, MAPK11, MAPK12, MAPK13, MAPK14, MAPK8, MAPK9, MAPK10

Caption: Schematic diagram showing the basic interaction of microalga G. emersonii and endoparasite A. protococcarum. Similar to plant, G. emersonii cells can perceive pathogen via potential PRRs and initiate PTI. Reactive oxygen species (ROS) was rapidly induced in response to infection. Meanwhile, ROS scavenging-related genes (glutathione, ferritin, CAT) were upregulated to eliminate excess ROS. Several HSP70 and HSP90 were upregulated and may serve as putative R genes to recognize the effectors of pathogens and trigger ETI. The ubiquitin–proteasome system (UPS) and endocytosis, which may be involved in regulating apoptotic cell death, were also upregulated to response to the infection. For endoparasite A. protococcarum, genes for carbohydrate-active enzymes, pathogen–host interaction, and putative effectors are significantly upregulated during infection. Endocytosis, phagosome, ubiquitin-mediated proteolysis, and SNARE interactions in vesicular transport pathway represent the KEGG enrichment pathways involved in the modulation of vacuole transport of intracellular parasitoid.
